Psylla
KEGG drug D12021

## Properties
  Source: Plantago ovata
  Component: Arabinoxylan, Oil and fat, Aucubin

## Efficacy
  Laxative, Peristaltic accelerator

## Classification
  Classification of Japanese OTC drugs > Agents for digestive organs > 17 Cathartics
  Risk category of Japanese OTC drugs > Third-class OTC drugs > Crude drugs > Psyllium seed
  Risk category of Japanese OTC drugs > Third-class OTC drugs > Crude drugs > Psyllium testa
  Crude drugs > Dicot plants: asterids > Plantaginaceae (plantain family)

## Comment
  Plantaginaceae Psylla seed and husk

## Cross-references
  PubChem: 497620434
